OSMR: pathway-derived functional interactions
Reactome functional interaction network. Organism: Homo sapiens.

OSMR is acted on by [expression control] STAT3.
OSMR is functionally linked, without direction, to [same complex, shared input] IL31, IL31RA, IL6ST, JAK1, JAK2, OSM.